Automatic matches of the figure's words to Homo sapiens gene names (unchecked): AKT2, MIR155, MIRLET7E, CD80, CD86
Automatic matches of the figure's words to Mus musculus gene names (unchecked): Akt2, Mir155, Akt3, Mirlet7e, Cd80, Cd86

Caption: (A) Akt1/Akt2/Akt3 are directly involved in macrophage polarization and functions. (B) The maturation, survival, and function of dendritic cells rely on Akt activation. (C) Innate lymphoid cells development and effector functions are controlled by Akt signaling pathway. Wherever known, the targets and/or transducers of Akt’s effects are indicated in parenthesis. Image created with BioRender.com.
Paper: Akt isoforms in the immune system. Mireia Guerau-de-Arellano, et al. Front Immunol. 2022;13:990874. PMC9445622, F1
Pathway figure: Akt isoforms in the immune system
